Curated chemical-gene interactions, Comparative Toxicogenomics Database
Organism: organism not stated

The compound results in decreased expression of:
- KDR (PMID 21788198)

The compound affects the expression of:
- PLAUR (PMID 21788198)

The compound results in decreased activity of protein:
- TEK (PMID 21788198)

Compound: mancozeb (MeSH C013099)
